2-(((3-(morpholinylmethyl)-2H-chromen-8-yl)oxy)methyl)morpholine
organism not stated, Comparative Toxicogenomics Database, MeSH C112429

Interactions in context:
- 2-(((3-(morpholinylmethyl)-2H-chromen-8-yl)oxy)methyl)morpholine binds to and results in decreased activity of HTR1B protein (PMID 19014464)
